Candidate Homo sapiens genes, from OCR of the figure and alias matching: TLR4, CD14, SOCS1, PPARGC1B, PGGT1B, INSIG1, ANGPTL2, CNTN5, NLRP3, APOA1, APOC3, IL23R

Caption: Genes involved in initiating the inflammatory response to MSU crystals. Many loci code for proteins involved in the inflammasome pathway; however, some mitochondrial and epigenetics factors have been reported to be associated with the inflammatory regulation of gouty arthritis.
Paper: Autoinflammatory Features in Gouty Arthritis. Paola Galozzi, et al. J Clin Med. 2021 May;10(9):1880. PMC8123608, F3
Pathway figure: Autoinflammatory Features in Gouty Arthritis
